L-lysine biosynthesis IV

Organisms with evidence: Euglena gracilis, Saccharomyces cerevisiae
Source: MetaCyc

Identifier: LYSINE-AMINOAD-PWY
Pathway class: L-lysine Biosynthesis
Expected taxonomic range: Euglenozoa; Fungi
Key reactions: saccharopine dehydrogenase (NADP+, L-glutamate-forming)
References: PMID 10975256, 10103047, 11029074, 1906065, 10714900

Summary:
General Background

Six pathways are now recognized in bacteria, most algae, fungi and higher plants for the biosynthesis of lysine. They are divided into two groups - the diaminopimelate (DAP) pathways, and the L-2-aminoadipate pathways.

In the pathways that belong to the DAP group, lysine is produced from aspartate (along with methionine, threonine and isoleucine). All of the DAP group pathways share the upper segments, which include the four steps required for conversion of L-aspartate to (S)-2,3,4,5-tetrahydrodipicolinate. They also share the last step, which is the conversion of the intermediate meso-diaminopimelate (D,L-DAP, or meso-DAP) to lysine. However, these pathways differ in the routes leading from (S)-2,3,4,5-tetrahydrodipicolinate to meso-diaminopimelate. The four variations include:

(I) the succinylase variant (see L-lysine biosynthesis I), which involves succinylated intermediates. In this route (S)-2,3,4,5-tetrahydrodipicolinate is coverted to meso-diaminopimelate in four enzymatic steps.

(II) the acetylase variant (see L-lysine biosynthesis II), which involves acetylated intermediates. This route also involves four enzymatic steps for the conversion of (S)-2,3,4,5-tetrahydrodipicolinate to meso-diaminopimelate.

(III) the dehydrogenase variant (see L-lysine biosynthesis III), in which (S)-2,3,4,5-tetrahydrodipicolinate is converted to meso-diaminopimelate in a single enzymatic step.

(IV) the diaminopimelate-aminotransferase variant (see L-lysine biosynthesis VI), in which (S)-2,3,4,5-tetrahydrodipicolinate is converted to meso-diaminopimelate in two steps.

In addition to lysine, all of the pathways in this group also produce meso-diaminopimelate, which is an important metabolite on its own (for example, as a constituent of bacterial cell wall peptidoglycan).

The two other pathways belong to the L-2-aminoadipate group. They are found in organisms that have no requirement for meso-diaminopimelate, as it is not a component of their cell walls. These pathways also share the first segments, leading to the synthesis of the intermediate L-2-aminoadipate (α-aminoadipate). However, in yeast and fungi, as well as Euglena, the pathway continues with the key enzyme L-2-aminoadipate reductase, leading to the intermediate L-saccharopine (see L-lysine biosynthesis IV), while in prokaryotes the pathway continues in a path similar to bacterial arginine biosynthesis (see L-lysine biosynthesis V).

Most of the bacteria that have been investigated in detail appear to utilize only one of these pathways [PMID 1906065]. A few exceptions include Paenibacillus macerans, in which variants (II) and (III) seem to coexist [Bartlett85], and Corynebacterium glutamicum, in which variant (I) and (III) coexist [PMID 1906065].

Lysine is one of the 10 essential amino acids that mammals are unable to synthesize, and must therefore acquire in their diets.

About This Pathway

The yeast Saccharomyces cerevisiae synthesizes the essential amino acid L-lysine via an L-α-aminoadipate pathway [PMID 10714900]. While some bacteria and archaea synthesize lysine via a similar α-aminoadipate pathway (see L-lysine biosynthesis V), this particular variation is unique to yeast and fungi [PMID 11029074].

Intermediates in this pathway are often incoporated into secondary metabolites. For example, it has been well-documented that α-aminoadipate is required for penicillin production [PMID 10714900].

Regulation of the lysine biosynthetic pathway in Saccharomyces cerevisiae is an interaction between general amino acid control (via Gcn4p) [Hinnebusch92], feedback inhibition of homocitrate synthase activity by lysine [PMID 10103047], and induction of Lys14p by α-aminoadipate semialdehyde [PMID 10975256].

Steps:
1. 2-oxoglutarate + H2O + acetyl-CoA <=> H+ + (2R)-homocitrate + coenzyme A (EC 2.3.3.14; HOMOCITRATE-SYNTHASE-RXN)
   enzyme: homocitrate synthase [Saccharomyces cerevisiae], encoded by LYS21 (YDL131W); located in nuclear lumen
   enzyme: homocitrate synthase [Azotobacter vinelandii], encoded by nifV (P05342)
   enzyme: homocitrate synthase [Saccharomyces cerevisiae], encoded by LYS20 (YDL182W)
   enzyme: homocitrate synthase [Thermus thermophilus], encoded by hcs (TT_C1550); inhibited by L-arginine, L-lysine, S-(2-aminoethyl)-L-cysteine
   enzyme: homocitrate synthase, gene not recorded
   enzyme: (R)-homocitrate synthase, gene not recorded
   enzyme: homocitrate synthase [Klebsiella pneumoniae], encoded by nifV
   enzyme: homocitrate synthase [Methanocaldococcus jannaschii], encoded by aksA
2. (2R)-homocitrate => cis-homoaconitate + H2O (EC 4.2.1.114; RXN3O-1983; spontaneous)
   enzyme: (R)-homocitrate hydro-lyase, gene not recorded (protein homoaconitase)
   enzyme: (R)-homocitrate dehydratase [Methanocaldococcus jannaschii], encoded by hacA (MJ1003) + hacB (MJ1271)
   enzyme: (R)-homocitrate hydro-lyase [Saccharomyces cerevisiae], encoded by LYS4
3. cis-homoaconitate + H2O => (1R,2S)-homoisocitrate (EC 4.2.1.36; HOMOACONITATE-HYDRATASE-RXN)
   enzyme: cis-homoaconitate hydratase [Methanocaldococcus jannaschii], encoded by hacA (MJ1003) + hacB (MJ1271); inhibited by trans-homoaconitate, (2S)-homocitrate
   enzyme: homoaconitate hydratase [Thermus thermophilus], encoded by lysT (TT_C1547) + lysU (TT_C1546); cofactors: a [4Fe-4S] iron-sulfur cluster
   enzyme: homoisocitrate hydro-lyase, gene not recorded (protein homoaconitase)
   enzyme: homoisocitrate hydro-lyase [Saccharomyces cerevisiae], encoded by LYS4
4. (1R,2S)-homoisocitrate + NAD+ => 2-oxoadipate + CO2 + NADH (EC 1.1.1.87, 1.1.1.286; RXN-7970)
   enzyme: homoisocitrate dehydrogenase [Thermus thermophilus], encoded by hicdh (TTHA1378)
   enzyme: homo-isocitrate dehydrogenase, gene not recorded
   enzyme: threo-isohomocitrate dehydrogenase [Methanocaldococcus jannaschii], encoded by aksF (MJ1596)
   enzyme: homo-isocitrate dehydrogenase [Saccharomyces cerevisiae], encoded by LYS12
5. 2-oxoadipate + L-glutamate <=> L-2-aminoadipate + 2-oxoglutarate (EC 2.6.1.39; 2-AMINOADIPATE-AMINOTRANSFERASE-RXN)
   enzyme: α-aminoadipate aminotransferase [Rattus norvegicus], encoded by Aadat (Q64602); cofactors: pyridoxal 5'-phosphate
   enzyme: 2-aminoadipatee:2-oxoglutarate aminotransferase [Saccharomyces cerevisiae], encoded by ARO8 (YGL202W); cofactors: pyridoxal 5'-phosphate
   enzyme: 2-aminoadipate-2-oxoglutarate aminotransferase [Homo sapiens], encoded by AADAT (Q8N5Z0); cofactors: pyridoxal 5'-phosphate
   enzyme: L-2-aminoadipate aminotransferase [Thermus thermophilus], encoded by lysN (Q5SL82)
   enzyme: 2-aminoadipatee:2-oxoglutarate aminotransferase [Pseudomonas putida], encoded by Q88FI7 (PP_4108); located in cytosol
6. ATP + L-2-aminoadipate + a holo-[LYS2 L-2-aminoadipyl-carrier-protein] => AMP + diphosphate + L-2-aminoadipyl-[LYS2 L-2-aminoadipyl-carrier-protein] (RXN-16757)
   enzyme: L-2-aminoadipate reductase [Saccharomyces cerevisiae], encoded by LYS2 (YBR115C)
7. L-2-aminoadipyl-[LYS2 L-2-aminoadipyl-carrier-protein] + NADPH + H+ => (S)-2-amino-6-oxohexanoate + a holo-[LYS2 L-2-aminoadipyl-carrier-protein] + NADP+ (RXN-16758)
   enzyme: L-2-aminoadipate reductase [Saccharomyces cerevisiae], encoded by LYS2 (YBR115C)
8. H+ + L-glutamate + (S)-2-amino-6-oxohexanoate + NADPH => L-saccharopine + NADP+ + H2O (EC 1.5.1.10; RXN3O-127)
   enzyme: saccharopine dehydrogenase (NADP+, L-glutamate-forming), gene not recorded
   enzyme: saccharopine dehydrogenase (NADP+, L-glutamate-forming) [Saccharomyces cerevisiae], encoded by LYS9
9. L-saccharopine + H2O + NAD+ => 2-oxoglutarate + L-lysine + NADH + H+ (EC 1.5.1.7; 1.5.1.7-RXN)
   enzyme: saccharopine dehydrogenase (NAD+, L-lysine-forming), gene not recorded
   enzyme: saccharopine dehydrogenase (NAD+, L-lysine-forming) [Saccharomyces cerevisiae], encoded by LYS1

Genes (21): LYS21, nifV, LYS20, hcs, aksA, hacA, hacB, LYS4, lysT, lysU, hicdh, aksF, LYS12, Aadat, ARO8, AADAT, lysN, Q88FI7, LYS2, LYS9, LYS1
